Pathway: Mitophagy - animal
KEGG reference pathway map04137
Class: Cellular Processes > Transport and catabolism

Mitochondria act as the energy powerhouse of the cell, and are essential for eukaryotic cells to grow and function normally. However, deleterious byproducts of oxidative phosphorylation process called reactive oxidative species (ROS) lead to mitochondrial dysfunction. If the damage is too excessive to be repaired, such mitochondria are selectively recognized and targeted for degradation by a specific mode of autophagy, termed mitophagy. The loss of the mitochondrial membrane potential can induce mitophagy, involving the kinase PINK1 and the E3 ligase Parkin. PINK1 serves as the sensor for the mitochondrial depolarization and recruits Parkin, followed by ubiquitin-dependent recruitment of mitophagy receptors. There are also several PINK1/Parkin-independent mitophagy pathways, in which a group of LIR-containing receptors are required in response to different stimuli. Mitophagy contributes to the maintenance of a healthy mitochondrial network and the prevention of programmed cell death.

Interactions and regulation
  AMFR activates the complex of UBB group (UBB, UBB_C, RP-L40e, RP-S27Ae) + MFN1 group (MFN1, MFN2, RHOT1, RHOT2, FKBP8, TOM70) by ubiquitination.
  SMURF activates the complex of UBB group + MFN1 group by ubiquitination.
  TRAF2 activates the complex of UBB group + MFN1 group by ubiquitination.
  MARCH5 activates the complex of UBB group + MFN1 group by ubiquitination.
  AMBRA1 activates PINK1 and HUWE1.
  PINK1 activates BCL2L1 by phosphorylation.
  BCL2L1 inhibits PGAM5.
  PGAM5 inhibits FUNDC1 by dephosphorylation.
  FUNDC1 binds GABARAP/MAP1LC.
  HUWE1 activates the complex of UBB group + MFN1 group by ubiquitination.
  The complex of PINK1 + TOM40 + TOM70 + TOM20 + TOM7 activates SIAH1, ARIH1 and BECN.
  The complex of PINK1 + TOM40 + TOM70 + TOM20 + TOM7 activates PARK2 by phosphorylation.
  ARIH1 activates the complex of UBB group + MFN1 group by ubiquitination.
  SIAH1 activates the complex of UBB group + MFN1 group by ubiquitination.
  PARK2 activates the complex of UBB group + MFN1 group by ubiquitination.
  PARK2 inhibits MFN2.
  MFN2 binds OPA1.
  MUL1 activates the complex of UBB group + MFN1 group by ubiquitination.
  TBK1 activates SQSTM1, CALCOCO2 and OPTN by phosphorylation.
  CALCOCO2 binds GABARAP/MAP1LC.
  SQSTM1 binds GABARAP/MAP1LC.
  OPTN binds GABARAP/MAP1LC.
  USP8 activates PARK2.
  USP15 inhibits MFN1 group.
  MFN1 group binds TAX1BP1, SQSTM1, CALCOCO2, OPTN and NBR1.
  TAX1BP1 binds GABARAP/MAP1LC.
  NBR1 binds GABARAP/MAP1LC.
  USP30 inhibits MFN1 group.
  CSNK2A/CSNK2B inhibits FUNDC1 by phosphorylation.
  SRC inhibits FUNDC1 by phosphorylation.
  ULK1 activates FUNDC1, BNIP3 and BNIP3L by phosphorylation.
  BNIP3L binds GABARAP/MAP1LC.
  BNIP3 binds GABARAP/MAP1LC.
  EIF2AK3 phosphorylates EIF2S1.
  EIF2S1 activates ATF4.
  ATF4 induces expression of PARK2.
  HRAS group (HRAS, KRAS, NRAS, MRAS, RRAS, RRAS2) indirectly activates HIF1A.
  HIF1A induces expression of BNIP3 and BNIP3L.
  JNK activates JUN by phosphorylation.
  transcription factor E2F1 induces expression of BNIP3.
  RELA represses expression of BNIP3.
  BCL2L13 binds GABARAP/MAP1LC.
  FKBP8 binds GABARAP/MAP1LC.
  MUL1 binds GABARAP/MAP1LC.
  SAM50 binds GABARAP/MAP1LC.
  PHB2 binds GABARAP/MAP1LC.
  NLRX1 binds GABARAP/MAP1LC.
  MTX binds GABARAP/MAP1LC.
  FOXO3 activates CITED2.
  CITED2 represses expression of BNIP3L.
  SP1 induces expression of BNIP3L.
  TP53 induces expression of BNIP3L.
  RABGEF1 activates RAB5A/RAB5B/RAB5C.
  The complex of MON1 + CCZ1 activates RAB7A/RAB7B.
  PARK2 indirectly activates MITF, TFEB and TFE3.
  FIS1 activates TBC1D15/TBC1D17.
  TBC1D15/TBC1D17 activates RAB7A/RAB7B.

Orthologs on the map
  GTPase HRas (HRAS, K02833): human HRAS
  ubiquitin-large subunit ribosomal protein L40e (RP-L40e, RPL40, K02927): human UBA52; budding yeast RPL40A, RPL40B
  ubiquitin-small subunit ribosomal protein S27Ae (RP-S27Ae, RPS27A, K02977): human RPS27A; budding yeast RPS31
  casein kinase II subunit alpha (CSNK2A, K03097) [EC 2.7.11.1]: human CSNK2A1, CSNK2A2, CSNK2A3; budding yeast CKA1, CKA2
  casein kinase II subunit beta (CSNK2B, K03115): human CSNK2B; budding yeast CKB1, CKB2
  TNF receptor-associated factor 2 (TRAF2, K03173) [EC 2.3.2.27]: human TRAF2
  translation initiation factor 2 subunit 1 (EIF2S1, K03237): human EIF2S1; budding yeast SUI2
  cyclic AMP-dependent transcription factor ATF-4 (ATF4, CREB2, K04374): human ATF4
  mitogen-activated protein kinase 8/9/10 (c-Jun N-terminal kinase) (JNK, K04440) [EC 2.7.11.24]: human MAPK8, MAPK9, MAPK10
  transcription factor AP-1 (JUN, K04448): human JUN
  tumor protein p53 (TP53, P53, K04451): human TP53
  E3 ubiquitin-protein ligase SIAH1 (SIAH1, K04506) [EC 2.3.2.27]: human SIAH1
  parkin (PARK2, K04556) [EC 2.3.2.31]: human PRKN
  Bcl-2-like 1 (apoptosis regulator Bcl-X) (BCL2L1, bcl-xL, K04570): human BCL2L1
  E3 ubiquitin ligase SMURF1/2 (SMURF, K04678) [EC 2.3.2.26]: human SMURF1, SMURF2
  transcription factor Sp1 (SP1, K04684): human SP1
  transcription factor p65 (RELA, K04735): human RELA
  TANK-binding kinase 1 (TBK1, K05410) [EC 2.7.11.10]: human TBK1
  PTEN induced putative kinase 1 (PINK1, K05688) [EC 2.7.11.1]: human PINK1
  tyrosine-protein kinase Src (SRC, K05704) [EC 2.7.10.2]: human SRC
  mitofusin 2 (MFN2, FZO1, K06030) [EC 3.6.5.-]: human MFN2; budding yeast FZO1
  outer membrane protein insertion porin family (SAM50, TOB55, K07277): human SAMM50; budding yeast SAM50; E. coli bamA
  GTPase KRas (KRAS, KRAS2, K07827): human KRAS; budding yeast RAS2, RAS1
  GTPase NRas (NRAS, K07828): human NRAS
  Ras-related protein R-Ras (RRAS, K07829): human RRAS
  Ras-related protein R-Ras2 (RRAS2, TC21, K07830): human RRAS2
  Ras-related protein M-Ras (MRAS, K07831): human MRAS
  mitochondrial Rho GTPase 1 (RHOT1, ARHT1, K07870) [EC 3.6.5.-]: human RHOT1; budding yeast GEM1
  mitochondrial Rho GTPase 2 (RHOT2, ARHT2, K07871) [EC 3.6.5.-]: human RHOT2
  Ras-related protein Rab-5A (RAB5A, K07887): human RAB5A
  Ras-related protein Rab-5B (RAB5B, K07888): human RAB5B; budding yeast YPT52
  Ras-related protein Rab-5C (RAB5C, K07889): human RAB5C
  Ras-related protein Rab-7A (RAB7A, YPT7, K07897) [EC 3.6.5.2]: human RAB7A; budding yeast YPT7
  Ras-related protein Rab-7B (RAB7B, K07898): human RAB7B
  hypoxia-inducible factor 1 alpha (HIF1A, K08268): human HIF1A
  beclin (BECN, VPS30, K08334): human BECN2, BECN1; budding yeast VPS30
  GABA(A) receptor-associated protein (GABARAP, ATG8, K08341): human GABARAP, GABARAPL2, GABARAPL1; budding yeast ATG8
  ubiquitin B/C (UBB_C, K08770): human UBB, UBC; budding yeast UBI4
  eukaryotic translation initiation factor 2-alpha kinase 3 (EIF2AK3, PERK, K08860) [EC 2.7.11.1]: human EIF2AK3
  transcription factor E3 (TFE3, K09105): human TFE3
  forkhead box protein O3 (FOXO3, K09408): human FOXO3
  microphthalmia-associated transcription factor (MITF, K09455): human MITF
  FK506-binding protein 8 (FKBP8, K09574) [EC 5.2.1.8]: human FKBP8
  microtubule-associated protein 1 light chain (MAP1LC, K10435): human MAP1LC3BP1, MAP1LC3C, MAP1LC3B2, MAP1LC3B, MAP1LC3A
  E3 ubiquitin-protein ligase HUWE1 (HUWE1, MULE, K10592) [EC 2.3.2.26]: human HUWE1; budding yeast TOM1
  E3 ubiquitin-protein ligase AMFR (AMFR, GP78, K10636) [EC 2.3.2.36]: human AMFR
  E3 ubiquitin-protein ligase MARCH5 (MARCH5, K10660) [EC 2.3.2.27]: human MARCHF5
  mitochondrial import receptor subunit TOM40 (TOM40, K11518): human TOMM40, TOMM40L; budding yeast TOM40
  ubiquitin carboxyl-terminal hydrolase 8 (USP8, UBP5, K11839) [EC 3.4.19.12]: human USP8; budding yeast DOA4, UBP5
  ubiquitin carboxyl-terminal hydrolase 30 (USP30, K11851) [EC 3.4.19.12]: human USP30
  ariadne-1 (ARIH1, K11968) [EC 2.3.2.31]: human ARIH1; budding yeast HEL1
  NLR family member X1 (NLRX1, K12653): human NLRX1
  transitional endoplasmic reticulum ATPase (VCP, CDC48, K13525): human VCP; budding yeast CDC48
  sequestosome 1 (SQSTM1, K14381): human SQSTM1
  BCL2/adenovirus E1B 19 kDa protein-interacting protein 3 (BNIP3, K15464): human BNIP3
  BCL2/adenovirus E1B 19 kDa protein-interacting protein 3-like (BNIP3L, K15465): human BNIP3L
  Bcl-2-like protein 13 (BCL2L13, BCL-RAMBO, K15485): human BCL2L13
  transcription factor EB (TFEB, K15590): human TFEB
  serine/threonine-protein phosphatase PGAM5 (PGAM5, K15637) [EC 3.1.3.16]: human PGAM5
  E3 ubiquitin-protein ligase MUL1 (MUL1, K15688) [EC 2.3.2.27]: human MUL1
  optic atrophy protein 1 (OPA1, K17079) [EC 3.6.5.5]: human OPA1
  prohibitin 2 (PHB2, K17081): human PHB2; budding yeast PHB2
  transcription factor E2F1 (K17454): human E2F1
  mitochondrial import receptor subunit TOM70 (TOM70, K17768): human TOMM70; budding yeast TOM71, TOM70
  mitochondrial import receptor subunit TOM20 (TOM20, K17770): human TOMM20L, TOMM20; budding yeast TOM20
  mitochondrial import receptor subunit TOM7 (TOM7, K17771): human 107986346, TOMM7; budding yeast TOM7
  metaxin (MTX, K17776): human MTX2, MTX3, MTX1
  autophagy-related protein 9 (ATG9, K17907): human ATG9B, ATG9A; budding yeast ATG9
  mitochondrial fission 1 protein (FIS1, TTC11, K17969): human FIS1; budding yeast FIS1
  activating molecule in BECN1-regulated autophagy protein 1 (AMBRA1, K17985): human AMBRA1
  FUN14 domain-containing protein 1 (FUNDC1, K17986): human FUNDC1
  next to BRCA1 gene 1 protein (NBR1, K17987): human NBR1
  TBC1 domain family member 17 (TBC1D17, K19945): human TBC1D17
  optineurin (OPTN, FIP2, K19946): human OPTN
  Rab5 GDP/GTP exchange factor (RABGEF1, K20131): human RABGEF1; budding yeast VPS9
  TBC1 domain family member 15 (TBC1D15, K20168): human TBC1D15; budding yeast GYP7
  vacuolar fusion protein MON1 (MON1, K20195): human MON1B, MON1A; budding yeast MON1
  ubiquitin carboxyl-terminal hydrolase 15 (USP15, K21343) [EC 3.4.19.12]: human USP15
  Tax1-binding protein 1 (TAX1BP1, K21347): human TAX1BP1
  calcium-binding and coiled-coil domain-containing protein 2 (CALCOCO2, NDP52, K21348): human CALCOCO2
  mitofusin 1 (MFN1, K21356) [EC 3.6.5.-]: human MFN1
  serine/threonine-protein kinase ULK1 (ULK1, K21357) [EC 2.7.11.1]: human ULK1
  Cbp/p300-interacting transactivator 2 (CITED2, K21361): human CITED2
  vacuolar fusion protein CCZ1, animal type (CCZ1, K27045): human CCZ1B, CCZ1

Compounds
  GDP (C00035)
  GTP (C00044)

Network elements (human)
  PINK1-Parkin-mediated MFN2 degradation (N01052)
  PINK-Parkin-mediated autophagosome formation (N01137)
  TBK1-mediated autophagosome formation (N01140)
  PINK-Parkin-independent ubiquitin-mediated mitophagy (N01756)
  PINK-Parkin-independent ubiquitin-mediated mitophagy, ubiquitin E3 ligase (N01757)
  INK1-Parkin-mediated MFN2 degradation, VCP-OPA1 (N01759)
  Endosomal Rab cycles (N01760)

Related pathways
  Autophagy - animal (map04140)
  Apoptosis (map04210)

Cross-references
  GO: 0000422

References
  Pickrell AM and Youle RJ. The roles of PINK1, parkin, and mitochondrial fidelity in Parkinson's disease. Neuron 85:257-73 (2015) doi:10.1016/j.neuron.2014.12.007
  Durcan TM and Fon EA. The three 'P's of mitophagy: PARKIN, PINK1, and post-translational modifications. Genes Dev 29:989-99 (2015) doi:10.1101/gad.262758.115
  Shirihai OS et al. How mitochondrial dynamism orchestrates mitophagy. Circ Res 116:1835-49 (2015) doi:10.1161/CIRCRESAHA.116.306374
  Hamacher-Brady A and Brady NR. Mitophagy programs: mechanisms and physiological implications of mitochondrial targeting by autophagy. Cell Mol Life Sci 73:775-95 (2016) doi:10.1007/s00018-015-2087-8
  Yamano K et al. The ubiquitin signal and autophagy: an orchestrated dance leading to mitochondrial degradation. EMBO Rep 17:300-16 (2016) doi:10.15252/embr.201541486
  Yamaguchi O et al. Receptor-mediated mitophagy. J Mol Cell Cardiol 95:50-6 (2016) doi:10.1016/j.yjmcc.2016.03.010
  Roberts RF et al. Defending the mitochondria: The pathways of mitophagy and mitochondrial-derived vesicles. Int J Biochem Cell Biol 79:427-436 (2016) doi:10.1016/j.biocel.2016.07.020
  Arena G and Valente EM. PINK1 in the limelight: multiple functions of an eclectic protein in human health and disease. J Pathol 241:251-263 (2017) doi:10.1002/path.4815
  PubMed ids linked to this entry: 25611507, 25995186, 25999423, 26611876, 26882551, 27021519, 27443527, 27701735
